Rubrofusarin (cpd05943) in ModelSEED biochemistry

formula C15H12O5, charge 0, mass 272.0; SMILES COc1cc(=O)c2c(O)c3c(O)cc(C)oc3cc2c1; InChIKey NIJCIQOKCDALJO-UHFFFAOYSA-N

Synonyms: 5,6-dihydroxy-8-methoxy-2-methylbenzo[g]chromen-4-one; 6-hydroxy-8-methoxy-2-methyl-4-oxo-4H-benzo[g]chromen-5-olate; 6-hydroxy-8-methoxy-2-methyl-4-oxo-4H-naphtho[2,3-b]pyran-5-olate

KEGG C09047; MetaCyc CPD-18242; ChEBI 145894

Consumed in:
- O2 + 2 Rubrofusarin + NADH-P-OR-NOP <=> 2 H2O + 2 H+ + NAD-P-OR-NOP + dimeric rubrofusarin (rxn42831, EC 1.14.21.-)
- S-Adenosyl-homocysteine + Rubrofusarin => S-Adenosyl-L-methionine + Norrubrofusarin (rxn44158)
- O2 + H+ + Rubrofusarin + NADH-P-OR-NOP <=> H2O + NAD-P-OR-NOP + 9-hydroxyrubrofusarin (rxn45010)